MNXR172787: reaction in the MetaNetX namespace

Reaction: salicylaldehyde (MNXM1593) + H(+) (MNXM1) + NADPH (MNXM738702) = salicyl alcohol (MNXM1855) + NADP(+) (MNXM5)
Mass and charge balanced.
Compounds:
- salicylaldehyde (MNXM1593; chebi:16008), C7H6O2, charge 0, SMILES O=CC1=CC=CC=C1O
- H(+) (MNXM1; mnx:PROTON), H, charge 1, SMILES [H+]
- NADPH (MNXM738702; chebi:57783), C21H26N7O17P3, charge -4, SMILES NC(=O)C1=CN([C@@H]2O[C@H](COP(=O)([O-])OP(=O)([O-])OC[C@H]3O[C@@H](N4C=NC5=C4N=CN=C5N)[C@H](OP(=O)([O-])[O-])[C@@H]3O)[C@@H](O)[C@H]2O)C=CC1
- salicyl alcohol (MNXM1855; chebi:16464), C7H8O2, charge 0, SMILES OCC1=C(O)C=CC=C1
- NADP(+) (MNXM5; chebi:58349), C21H25N7O17P3, charge -3, SMILES NC(=O)C1=CC=C[N+]([C@@H]2O[C@H](COP(=O)([O-])OP(=O)([O-])OC[C@H]3O[C@@H](N4C=NC5=C4N=CN=C5N)[C@H](OP(=O)([O-])[O-])[C@@H]3O)[C@@H](O)[C@H]2O)=C1
EC numbers: 1.1.1

The same reaction in each source database:
- SABIO-RK 14997: H+ + NADPH + Salicylaldehyde = NADP+ + Salicyl alcohol
